type IV pilus assembly protein PilOP
KEGG ortholog K23985
Symbol: pilOP

## Functional classification
* KEGG Orthology (KO) > Brite Hierarchies > Protein families: signaling and cellular processes > Secretion system
* KEGG Orthology (KO) > Brite Hierarchies > Protein families: signaling and cellular processes > Bacterial motility proteins
* Secretion system > Type II secretion system > Pilin secretion/fimbrial assembly protein
* Bacterial motility proteins > Pilus system > Pilus assembly proteins

## Cross-references
* COG: COG3167 COG3168
